Left side:
- a beta-D-galactosyl-(1->4)-N-acetyl-beta-D-6-sulfooxy-glucosaminyl derivative [β-D-galactosyl-(1→4)-N-acetyl-β-D-6-sulfooxy-glucosaminide(1−)]: CHEBI:149663; formula C14H23NO14SR, charge -1; SMILES *O[C@@H]1O[C@H](COS(=O)(=O)[O-])[C@@H](O[C@@H]2O[C@H](CO)[C@H](O)[C@H](O)[C@H]2O)[C@H](O)[C@H]1NC(C)=O
- GDP-beta-L-fucose [GDP-β-L-fucose(2−)]: CHEBI:57273; formula C16H23N5O15P2, charge -2; SMILES C[C@@H]1O[C@H](OP(=O)([O-])OP(=O)([O-])OC[C@H]2O[C@@H](n3cnc4c(=O)[nH]c(N)nc43)[C@H](O)[C@@H]2O)[C@@H](O)[C@H](O)[C@@H]1O
Right side:
- a beta-D-galactosyl-(1->4)-[alpha-L-fucosyl-(1->3)]-N-acetyl-beta-D-6-sulfooxy-glucosaminyl derivative [β-D-galactosyl-(1→4)-[α-L-fucosyl-(1→3)]-N-acetyl-β-D-6-sulfooxy-glucosaminide(1−)]: CHEBI:149664; formula C20H33NO18SR, charge -1; SMILES *O[C@@H]1O[C@H](COS(=O)(=O)[O-])[C@@H](O[C@@H]2O[C@H](CO)[C@H](O)[C@H](O)[C@H]2O)[C@H](O[C@@H]2O[C@@H](C)[C@@H](O)[C@@H](O)[C@@H]2O)[C@H]1NC(C)=O
- GDP [GDP(3−)]: CHEBI:58189; formula C10H12N5O11P2, charge -3; SMILES Nc1nc2c(ncn2[C@@H]2O[C@H](COP(=O)([O-])OP(=O)([O-])[O-])[C@@H](O)[C@H]2O)c(=O)[nH]1
- H(+) [hydron]: CHEBI:15378; formula H, charge 1; SMILES [H+]
Reaction SMILES (left to right): *O[C@@H]1O[C@H](COS(=O)(=O)[O-])[C@@H](O[C@@H]2O[C@H](CO)[C@H](O)[C@H](O)[C@H]2O)[C@H](O)[C@H]1NC(C)=O.C[C@@H]1O[C@H](OP(=O)([O-])OP(=O)([O-])OC[C@H]2O[C@@H](N3/C=N\C4=C3N=C(N)NC4=O)[C@H](O)[C@@H]2O)[C@@H](O)[C@H](O)[C@@H]1O>>*O[C@@H]1O[C@H](COS(=O)(=O)[O-])[C@@H](O[C@@H]2O[C@H](CO)[C@H](O)[C@H](O)[C@H]2O)[C@H](O[C@@H]2O[C@@H](C)[C@@H](O)[C@@H](O)[C@@H]2O)[C@H]1NC(C)=O.NC1=NC2=C(N=CN2[C@@H]2O[C@H](COP(=O)([O-])OP(=O)([O-])[O-])[C@@H](O)[C@H]2O)C(=O)N1.[H+]
Status: approved, chemically balanced.

Enzymes curated in Swiss-Prot (4 proteins, 4 organisms):
- Homo sapiens (Human): FUT6, 4-galactosyl-N-acetylglucosaminide 3-alpha-L-fucosyltransferase FUT6 (P51993; experimental; PMID:10728707)
- Gorilla gorilla gorilla (Western lowland gorilla): FUT6, 4-galactosyl-N-acetylglucosaminide 3-alpha-L-fucosyltransferase FUT6 (Q8HYJ6; by similarity)
- Pan troglodytes (Chimpanzee): FUT6, 4-galactosyl-N-acetylglucosaminide 3-alpha-L-fucosyltransferase FUT6 (P56434; by similarity)
- Pongo pygmaeus (Bornean orangutan): FUT6, 4-galactosyl-N-acetylglucosaminide 3-alpha-L-fucosyltransferase FUT6 (Q9GKU6; by similarity)

Literature: PMID:10728707

These participants make up RHEA:64032: a beta-D-galactosyl-(1->4)-N-acetyl-beta-D-6-sulfooxy-glucosaminyl derivative + GDP-beta-L-fucose = a beta-D-galactosyl-(1->4)-[alpha-L-fucosyl-(1->3)]-N-acetyl-beta-D-6-sulfooxy-glucosaminyl derivative + GDP + H(+)
